megalomicin A biosynthesis (MetaCyc pathway; reactions matched in BKMS-react)

1. erythromycin D + NADPH + H+ + O2 = erythromycin C + NADP+ + H2O
   enzyme: erythromycin 12-hydroxylase (EC 1.14.13.154)
   note: natural substrates
   ids: KEGG R05522; MetaCyc RXN-12925; BRENDA BR49864
2. Erythromycin C + dTDP-L-megosamine <=> Megalomicin A + dTDP
   enzyme: no enzyme assigned;  (EC 2.4.1)
   note: TDP-megosamine glycosyltransferase,MegD1; natural substrates
   ids: KEGG R06506; MetaCyc RXN-13661
Gene names in square brackets are Swiss-Prot proteins with that EC number.